Possible Homo sapiens genes, matched automatically to the figure's text: HNF4G, HNF4A, RORC, RORA, HAS2, ITGB6, STAT3

Caption: Molecular roles of ONR and its regulation by miRNAs in BCa progression. Several RNRs play pivotal roles in BCa through the modulation of tumor cell behavior and interaction with the tumor microenvironment. HNF4G, which is directly targeted by miR-34a, promotes proliferation and progression via hyaluronan synthase 2 (HAS2). Nur77 and HNF4α influence apoptosis, invasion, and chemoresistance, although the regulation of Nur77 by miR-34a in BCa remains to be clarified. RORC activates the PD-L1/ITGB6/STAT3 signaling axis, thereby enhancing inflammation and therapy resistance. Additionally, RORα may regulate tumor immune responses. These ONR-mediated pathways represent potential targets for therapeutic intervention in BCa. Question mark (?) indicates speculative not validated function, solid straight black arrows indicate activation, dashed black arrow represents indirect inhibition, black down arrow indicates repressed activity and solid red arrow indicates direct inhibition process. Figure created with BioRender.com (accessed on 1 May 2025)
Paper: Nuclear Receptors in Bladder Cancer: Insights into miRNA-Mediated Regulation and Potential Therapeutic Implications. José Javier Flores-Estrada, et al. Int J Mol Sci. 2025 Aug;26(15). PMC12347959, F4
Pathway figure: Molecular roles of ONR and its regulation by miRNAs in BCa progression
